Type: metabolite

Targets:
- FPR2 [FPR2] (agonist, full agonist, selective; pEC50 12.0; human; PMID 8006586)
- FPR2 [FPR2] (agonist, partial agonist; pKd 8.8-9.3; human; PMID 8006586, 1322894)
- FPR3 [Fpr3] (agonist, full agonist; pKd 8.8; mouse; PMID 9151906)
- GPR32 [GPR32] (agonist, full agonist, non-selective; pEC50 9.7; human; PMID 20080636)

Ligand: LXA4